Malonyl-CoA biosynthesis in Clostridium perfringens (strain 13 / Type A)

Class: Lipid metabolism

Sub-pathway: malonyl-CoA from acetyl-CoA
Step 1 of 1: Acetyl-coenzyme A carboxylase carboxyl transferase subunit alpha, gene accA (CPE1076), UniProt Q8XLG5, EC 2.1.3.15
  N(6)-carboxybiotinyl-L-lysyl-[protein] + acetyl-CoA = N(6)-biotinyl-L-lysyl-[protein] + malonyl-CoA [RHEA:54728]
  Location: Cytoplasm
  Function: Component of the acetyl coenzyme A carboxylase (ACC) complex. First, biotin carboxylase catalyzes the carboxylation of biotin on its carrier protein (BCCP) and then the CO(2) group is transferred by the carboxyltransferase to acetyl-CoA to form malonyl-CoA.
  Evidence for the pathway: by sequence model
Step 1 of 1: Acetyl-coenzyme A carboxylase carboxyl transferase subunit beta, gene accD (CPE1075), UniProt Q8XLG6, EC 2.1.3.15
  N(6)-carboxybiotinyl-L-lysyl-[protein] + acetyl-CoA = N(6)-biotinyl-L-lysyl-[protein] + malonyl-CoA [RHEA:54728]
  Cofactors: Zn(2+)
  Location: Cytoplasm
  Function: Component of the acetyl coenzyme A carboxylase (ACC) complex. Biotin carboxylase (BC) catalyzes the carboxylation of biotin on its carrier protein (BCCP) and then the CO(2) group is transferred by the transcarboxylase to acetyl-CoA to form malonyl-CoA.
  Evidence for the pathway: by sequence model
